Pathway: IGF and Myogenesis (part 2 of 2)
Organism: Homo sapiens
SIGNOR pathway: SIGNOR-Myogenesis

Causal relations, from stimulus to outcome:
- PDPK1 up-regulates the activity of PDPK1 by phosphorylation at Ser241 (SKQARANsFVGTAQY).
  Evidence (PMID 11481331; Homo sapiens): In terms of the modulation of PDK1 activity by reversible phosphorylation, five pS sites have been identified on PDK1 in vivo, but only one of these sites, Ser-241 in the activation loop of PDK1, is essential for activity. It seems likely that PDK1 autophosphorylates itself on this residue.
  Evidence (PMID 10455013; Homo sapiens): Pdk1 is itself phosphorylated in vivo and whether phosphorylation plays a role in regulating its activity/ phosphorylation of ser-241 is essential for the activity of 3-phosphoinositide-dependent protein kinase-1
- PDPK1 acts, with unknown effect, on PDPK1 by phosphorylation at Ser410 (GLPQRSGsNIEQYIH), Ser25 (VVLCSCPsPSMVRTQ), Ser396 (SSSSSSHsLSASDTG), Ser393 (MQVSSSSsSHSLSAS).
  Evidence (PMID 10455013; Homo sapiens): 3-phosphoinositide-dependent protein kinase-1 (pdk1) expressed in unstimulated 293 cells was phosphorylated at ser-25, ser-241, ser-393, ser-396 and ser-410 and the level of phosphorylation of each site was unaffected by stimulation with insulin-like growth factor-1. Mutation of ser-241 to ala abolished pdk1 activity, whereas mutation of the other phosphorylation sites individually to ala did not affect pdk1 activity
- FOXO3 (Forkhead box protein O3) increases the expression of MYOD1 by transcriptional regulation (indirect).
  Evidence (PMID 18854138; Homo sapiens, myoblast): Our cell-based assays and in vitro studies reveal a tight codependent partnership between foxo3 and pax3/7 to coordinately recruit rna polymerase ii and form a preinitiation complex (pic) to activate myod transcription in myoblasts.
- FOXO3 up-regulates the quantity of FOXO3 by transcriptional regulation.
  Evidence (PMID 22848740): We show that FOXO3 binds and activates its own promoter via a positive autoregulatory feedback loop
- FOXO3 increases the expression of FBXO32 by transcriptional regulation (indirect).
  Evidence (PMID 15109499; Homo sapiens): Moreover, constitutively active Foxo3 acts on the atrogin-1 promoter to cause atrogin-1 transcription and dramatic atrophy of myotubes and muscle fibers.
  Evidence (PMID 15109499; Mus musculus, C2C12 cell): Constitutively active Foxo3 acts on the atrogin-1 promoter to cause atrogin-1 transcription and dramatic atrophy of myotubes and muscle fibers
  Evidence (PMID 21798082; Homo sapiens, muscle): Foxo factors are required for the transcriptional regulation of the ubiquitin ligases atrogin-1, also called muscle atrophy f-box (mafbx) and muscle ring finger 1 (murf1), leading to the ubiquitylation of myosin and other muscle proteins, and their degradation via the proteasome.
- FOXO3 increases the expression of TRIM63 by transcriptional regulation (indirect).
  Evidence (PMID 21798082; Homo sapiens, muscle): Foxo factors are required for the transcriptional regulation of the ubiquitin ligases atrogin-1, also called muscle atrophy f-box (mafbx) and muscle ring finger 1 (murf1), leading to the ubiquitylation of myosin and other muscle proteins, and their degradation via the proteasome.
- MYOG (Myogenin) up-regulates MYOG by transcriptional regulation; target in SWI/SNF complex.
  Evidence (PMID 17194702; Homo sapiens): Upon the expression of myogenin, myogenin, mef2d, and brg1 localize to the myogenin promoter to maintain myogenin expression./ Swi/snf chromatin-remodeling activity is required for myogenin expression in differentiated skeletal muscle
- MYOG up-regulates Skeletal_muscle_differentiation (phenotype) (indirect).
  Evidence (PMID 28163303; Homo sapiens, skeletal muscle): During early stages of myogenesis, CIITA binds directly to myogenin (MYOG) and inactivates it, preventing MYOG-mediated induction of myogenic genes that are required for muscle differentiation and function
  Evidence (PMID 8288123; Homo sapiens, muscle): The myogenic regulators myod, myogenin, myf5, and mrf4 share -80% amino acid identity within a basic helix-loop--helix (bhlh) motif that mediates dimerization and dna binding. / myogenic bhlh proteins form heterodimers with ubiquitous bhlh proteins, known as e proteins, and activate the transcription of muscle-specific genes by binding to the e-box consensus sequence (canntg) in muscle gene promoters and enancers.
- MYOG up-regulates the activity of Skeletal_muscle_differentiation (phenotype) (indirect).
  Evidence (PMID 7532173; skeletal muscle): These results suggest that at least initially, the muscle-forming regions contained cells with myogenic potential, and that this potential is lost in the myogenin mutants as development proceeds.
- MYOG increases the expression of MYF6 by transcriptional regulation.
  Evidence (PMID 7739551; skeletal muscle): [...] confirming that myogenin binds to the E1 and E2 E boxes located in close proximity to the MRF4 transcription start site.
- MYOG down-regulates the activity of FBXO32 by binding.
  Evidence (PMID 19631210; Chlorocebus aethiops): Myogenin had a MAFbx-recognition motif and interacted with MAFbx. MAFbx activated polyubiquitination of myogenin. The results of this study suggest that MAFbx functions as an F-box protein for ubiquitination of myogenin.
- PIK3R1 (Phosphatidylinositol 3-kinase regulatory subunit alpha) up-regulates the activity of PIK3CA by binding.
  Evidence (PMID 14665640; Chlorocebus aethiops, COS cell): Signal transduction pathways triggered by Tie2 have been extensively examined. Tyr-1101of Tie2 directly associates in a phosphotyrosine (pTyr)-dependent manner with the p85 regulatory subunit of phosphatidylinositol (PI) 3-kinase, which in turn activate PI 3-kinase, leading to cell motility and survival
- IRS1 (Insulin receptor substrate 1) up-regulates the activity of PIK3R1 by binding.
  Evidence (PMID 21798082; Rattus norvegicus, skeletal muscle): Phosphorylated irs then acts as docking site to recruit and activate phosphatidylinositol-3-kinase (pi3k) which phosphorylates membrane phospholipids, generating phosphoinositide-3,4,5-triphosphate (pip3) from phosphoinositide-4,5-biphosphate (pip2).
- IRS1 up-regulates the activity of PIK3CA by binding.
  Evidence (PMID 20966354; Homo sapiens): Irs proteins are capable of both regulating and activating pi3k, depending on the cell of origin.
- GSK3B (Glycogen synthase kinase-3 beta) down-regulates NFATC2 by phosphorylation.
  Evidence (PMID 15276472; Homo sapiens): Gsk3 was previously shown to directly phosphorylate the n-terminal regulatory domain of nfatc1, thus antagonizing the action of calcineurin and inhibiting nuclear shuttling of nfat.
- GSK3B down-regulates HDAC4 by phosphorylation at Ser302 (APGSGPSsPNNSSGS), Ser298 (ACSSAPGsGPSSPNN).
  Evidence (PMID 21118993; Homo sapiens): The double mutation of serines 298/302 into alanines, but also the sole mutation of serine 302, abolishes hdac4 phosphorylation by gsk3_we have shown that cells lacking gsk3_ are unable to degrade hdac4 after serum starvation
- GSK3B destabilizes IRS1 by phosphorylation.
  Evidence (PMID 20466847; Homo sapiens): HG activates GSK3beta, which phosphorylates IRS1 at serine 332, leading to the ubiquitination and proteasome mediated degradation of IRS1.
- GSK3B up-regulates the activity of GSK3B by phosphorylation at Tyr216 (RGEPNVSyICSRYYR).
  Evidence (PMID 14570592; Homo sapiens, HEK-293 cell): However, in the present study, we clearly demonstrate that GSK3_ is capable of catalysing the autophosphorylation of Tyr216 in vitro.
  Evidence (PMID 20331603; Homo sapiens): Phosphorylation of the residue Tyrosine in 216 position results in the constitutive activity of GSK-3beta and believed to be important target for signal transduction.
- GSK3B destabilizes CyclinD/CDK4 (complex) by phosphorylation; regulator modified by phosphorylation:Ser9.
  Evidence (PMID 23552696; Homo sapiens): Active AKT, a common mediator of cell survival signals induced by radiation through multiple intracellular signaling pathways,11, 12 suppresses apoptosis. AKT positively regulates cyclin D1 expression through inactivation of glycogen synthase kinase 3_ (GSK3_). The AKT-mediated phosphorylation of glycogen synthase kinase 3_ on serine9 decreases its kinase activity for Thr286 of cyclin D1, which inhibits the nuclear export and the cytoplasmic proteasomal degradation of cyclin D1
- HDAC4 (Histone deacetylase 4) down-regulates MEF2C by binding.
  Evidence (PMID 10737771; Homo sapiens, muscle): We discovered that mef2 interacts with histone deacetylases (hdacs) 4 and 5, resulting in repression of the transcriptional activity of mef2.
- HDAC4 down-regulates MEF2D by binding.
  Evidence (PMID 10737771; Homo sapiens): We discovered that mef2 interacts with histone deacetylases (hdacs) 4 and 5, resulting in repression of the transcriptional activity of mef2.
- HDAC4 down-regulates MEF2A by binding.
  Evidence (PMID 10737771; Homo sapiens, muscle): We discovered that mef2 interacts with histone deacetylases (hdacs) 4 and 5, resulting in repression of the transcriptional activity of mef2.
- MEF2C (Myocyte-specific enhancer factor 2C) up-regulates the activity of MYOD1 by binding.
  Evidence (PMID 9418854; Homo sapiens): Myod-e protein heterodimers interact with mef2 proteins to synergistically activate myogenesis.
- MEF2C up-regulates Skeletal_muscle_differentiation (phenotype) (indirect).
  Evidence (PMID 10082551; Homo sapiens, muscle, skeletal muscle): During embryogenesis, the MEF2 genes are expressed throughout developing skeletal and cardiac muscle lineages, as well as in the nervous system (19, 42, 65, 68).MEF2C is the first member of the family to be expressed in developing muscle cell lineages, with transcripts appearing in precardiac cells by about embryonic day 7.75 and in skeletal muscle precursor cells within the myotome of the developing somites by embryonic day 8.5. Soon thereafter, the other MEF2 genes are expressed in overlapping patterns (19). After birth, the expression of MEF2A, -B, and -Dbecomes ubiquitous, whereas the expression of MEF2C becomes restricted to skeletal muscle, brain, and spleen
- MEF2C increases the expression of MYF6 by transcriptional regulation.
  Evidence (PMID 7739551; Mus musculus, C2C12 cell, myoblast): Myogenin and MEF2 function synergistically to activate the MRF4 promoter during myogenesis.
- MEF2C increases the expression of MYH2 by transcriptional regulation.
  Evidence (PMID 15728583; Mus musculus, skeletal muscle): Myocyte enhancer factor-2 and serum response factor binding elements regulate fast Myosin heavy chain transcription in vivo. We show that the upstream promoter region of the gene most abundantly expressed in mouse skeletal muscles, IIb MyHC, retains binding activity and transcriptional activation for three positive transcription factors, the serum response factor, Oct-1, and myocyte enhancer factor-2, whereas the other two genes (IIa and IId/x) have nucleotide substitutions in these sites that reduce binding and transcriptional activation
- MEF2C increases the expression of MYH1 by transcriptional regulation.
  Evidence (PMID 15728583; Mus musculus): Myocyte enhancer factor-2 and serum response factor binding elements regulate fast Myosin heavy chain transcription in vivo. We show that the upstream promoter region of the gene most abundantly expressed in mouse skeletal muscles, IIb MyHC, retains binding activity and transcriptional activation for three positive transcription factors, the serum response factor, Oct-1, and myocyte enhancer factor-2, whereas the other two genes (IIa and IId/x) have nucleotide substitutions in these sites that reduce binding and transcriptional activation
- EP300 (Histone acetyltransferase p300) up-regulates MYOD1 by acetylation; acting in CBP/p300.
  Evidence (PMID 10944526; Homo sapiens, muscle): Our results provide direct evidence that myod acetylation functionally activates the protein and show that both pcaf and cbp/p300 are candidate enzymes for myod acetylation in vivo.
- EP300 up-regulates MEF2C by binding; acting in CBP/p300.
  Evidence (PMID 11062529; Homo sapiens): The cofactors grip-1, cbp/p300 and pcaf have hat activity and function as co-activators for mef-2c during myogenesis.
  Evidence (PMID 11796223; Homo sapiens): Once released from associated repressors, MEF2 is bound by the p300 coactivator, which possesses histone acetyltransferase activity. Thus, the net result of CaMK signaling to MEF2 complexes is increased histone acetylation (Ac), which relaxes chromatin and stimulates MEF2 target gene transcription.
- EP300 up-regulates the activity of EP300 by acetylation.
  Evidence (PMID 28045112; Homo sapiens, RAW-264.7 cell): Brd3 interacts with both IRF3 and p300, increases p300-mediated acetylation of IRF3, and enhances the association of IRF3 with p300 upon virus infection. Brd3 enhances p300-mediated acetylation of IRF3 Importantly, Brd3 promotes the recruitment of IRF3/p300 complex to the promoter of Ifnb1, and increases the acetylation of histone3/histone4 within the Ifnb1 promoter, leading to the enhancement of type I interferon production.
- EP300 up-regulates MEF2D by binding.
  Evidence (PMID 11796223; Homo sapiens): Once released from associated repressors, MEF2 is bound by the p300 coactivator, which possesses histone acetyltransferase activity. Thus, the net result of CaMK signaling to MEF2 complexes is increased histone acetylation (Ac), which relaxes chromatin and stimulates MEF2 target gene transcription.
- EP300 up-regulates MEF2A by binding.
  Evidence (PMID 11796223; Homo sapiens): Once released from associated repressors, MEF2 is bound by the p300 coactivator, which possesses histone acetyltransferase activity. Thus, the net result of CaMK signaling to MEF2 complexes is increased histone acetylation (Ac), which relaxes chromatin and stimulates MEF2 target gene transcription.
- FOXO1 (Forkhead box protein O1) increases the expression of TRIM63 by transcriptional regulation (indirect).
  Evidence (PMID 21798082; Homo sapiens): Foxo factors are required for the transcriptional regulation of the ubiquitin ligases atrogin-1, also called muscle atrophy f-box (mafbx) and muscle ring finger 1 (murf1), leading to the ubiquitylation of myosin and other muscle proteins, and their degradation via the proteasome.
  Evidence (PMID 18612045; Mus musculus): Transcriptional reporter assays performed in both HepG2 and C2C12 cells demonstrate that the MuRF1 promoter is highly responsive to dexamethasone-activated glucocorticoid receptor (GR) and FoxO1 individually, while co-overexpression of GR and FoxO1 leads to a dramatic synergistic increase in reporter activity
- FOXO1 increases the expression of FBXO32 by transcriptional regulation (indirect).
  Evidence (PMID 15109499; Mus musculus, C2C12 cell): The activity of the PI3K/AKT pathway decreases, leading to activation of Foxo transcription factors and atrogin-1 induction. IGF-1 treatment or AKT overexpression inhibits Foxo and atrogin-1 expression.
  Evidence (PMID 21798082; Homo sapiens): Foxo factors are required for the transcriptional regulation of the ubiquitin ligases atrogin-1, also called muscle atrophy f-box (mafbx) and muscle ring finger 1 (murf1), leading to the ubiquitylation of myosin and other muscle proteins, and their degradation via the proteasome.
- NFATC2 (Nuclear factor of activated T-cells, cytoplasmic 2) up-regulates MEF2D by binding.
  Evidence (PMID 11796223; Homo sapiens): Upon dephosphorylation by calcineurin, nfatc2, also referred to as nfatp/nfat1, translocates to the nucleus where it directly associates with mef2a and -d. Nfatc2 stimulates mef2-dependent transcription by facilitating recruitment of the p300 coactivator to mef2-response elements.
- NFATC2 increases the expression of MYOG by transcriptional regulation (indirect).
  Evidence (PMID 18676376; Homo sapiens): provide a novel transcriptional paradigm for the first steps of myogenesis, where a calcineurin/NFATc3 pathway regulates myogenin induction in cooperation with MyoD during myogenesis.
- NFATC2 up-regulates MEF2A by binding.
  Evidence (PMID 11796223; Homo sapiens): Upon dephosphorylation by calcineurin, nfatc2, also referred to as nfatp/nfat1, translocates to the nucleus where it directly associates with mef2a and -d. Nfatc2 stimulates mef2-dependent transcription by facilitating recruitment of the p300 coactivator to mef2-response elements.
- MEF2D (Myocyte-specific enhancer factor 2D) increases the expression of MYH2 by transcriptional regulation.
  Evidence (PMID 15728583; Mus musculus, skeletal muscle): Myocyte enhancer factor-2 and serum response factor binding elements regulate fast Myosin heavy chain transcription in vivo. We show that the upstream promoter region of the gene most abundantly expressed in mouse skeletal muscles, IIb MyHC, retains binding activity and transcriptional activation for three positive transcription factors, the serum response factor, Oct-1, and myocyte enhancer factor-2, whereas the other two genes (IIa and IId/x) have nucleotide substitutions in these sites that reduce binding and transcriptional activation
- MEF2D increases the expression of MYF6 by transcriptional regulation.
  Evidence (PMID 7739551; Mus musculus, C2C12 cell, myoblast): Myogenin and MEF2 function synergistically to activate the MRF4 promoter during myogenesis.
- MEF2D increases the expression of MYH1 by transcriptional regulation.
  Evidence (PMID 15728583; Mus musculus, skeletal muscle): Myocyte enhancer factor-2 and serum response factor binding elements regulate fast Myosin heavy chain transcription in vivo. We show that the upstream promoter region of the gene most abundantly expressed in mouse skeletal muscles, IIb MyHC, retains binding activity and transcriptional activation for three positive transcription factors, the serum response factor, Oct-1, and myocyte enhancer factor-2, whereas the other two genes (IIa and IId/x) have nucleotide substitutions in these sites that reduce binding and transcriptional activation
- HDAC5 (Histone deacetylase 5) down-regulates MEF2C by binding.
  Evidence (PMID 11062529; Homo sapiens): The histone deacetylase hdac-5, upon dephosphorylation and translocation to the nucleus, directly inactivates mef2, preventing myogenesis.
- HDAC5 down-regulates MEF2D by binding.
  Evidence (PMID 11062529; Homo sapiens): The histone deacetylase hdac-5, upon dephosphorylation and translocation to the nucleus, directly inactivates mef2, preventing myogenesis.
- HDAC5 down-regulates MEF2A by binding.
  Evidence (PMID 11062529; Homo sapiens): The histone deacetylase hdac-5, upon dephosphorylation and translocation to the nucleus, directly inactivates mef2, preventing myogenesis.
- MYF6 (Myogenic factor 6) up-regulates Skeletal_muscle_differentiation (phenotype) (indirect).
  Evidence (PMID 8288123; Homo sapiens): The myogenic regulators myod, myogenin, myf5, and mrf4 share -80% amino acid identity within a basic helix-loop--helix (bhlh) motif that mediates dimerization and dna binding. / myogenic bhlh proteins form heterodimers with ubiquitous bhlh proteins, known as e proteins, and activate the transcription of muscle-specific genes by binding to the e-box consensus sequence (canntg) in muscle gene promoters and enhancers.
- MYF6 up-regulates the activity of Skeletal_muscle_differentiation (phenotype) (indirect).
  Evidence (PMID 7532173; skeletal muscle): Finally, MRF4 may be responsible for the final myogenic events of the fully differentiated myofiber
- PIK3CA (Phosphatidylinositol 4,5-bisphosphate 3-kinase catalytic subunit alpha isoform) up-regulates the activity of AKT1 (indirect).
  Evidence (PMID 9346240; Homo sapiens, neuron): Growth factors can promote cell survival by activating the phosphatidylinositide-3'-OH kinase and its downstream target, the serine-threonine kinase Akt
  Evidence (PMID 12167717; Homo sapiens, breast cancer cell): PKB induction requires phosphorylation of two critical residues, threonine 308 in the activation loop and serine 473 near the carboxyl terminus. Membrane localization of PKB was found to be a primary determinant of serine 473 phosphorylation. PI3K activity was equally important for promoting phosphorylation of serine 473,
  Evidence (PMID 16293724; Homo sapiens, colonic cancer cell): We show that PGE2 stimulates colon cancer cell growth through its heterotrimeric guanine nucleotide-binding protein;G protein)-coupled receptor, EP2, by a signaling route that involves the activation of phosphoinositide 3-kinase and the protein kinase Akt
  Evidence (PMID 19573809; Homo sapiens, breast cancer cell): However, here we show through phosphoprotein profiling and functional genomic studies that many PIK3CA mutant cancer cell lines and human breast tumors exhibit only minimal AKT activation and a diminished reliance on AKT for anchorage-independent growth
- PIK3CA up-regulates the activity of PIK3R1 by phosphorylation at Ser608 (ENTEDQYsLVEDDED).
  Evidence (PMID 14729945; in vitro): We find that p110 alpha phosphorylates p85 alpha Ser608 in vivo with significant stoichiometry. However, p110 beta is far less efficient at phosphorylating p85 alpha Ser608, identifying a potential difference in the mechanisms by which these two isoforms are regulated. The p85 alpha Ser608 phosphorylation was increased by treatment with insulin, platelet-derived growth factor, and the phosphatase inhibitor okadaic acid. The functional effects of this phosphorylation are highlighted by mutation of Ser608, which results in reduced lipid kinase activity and reduced association of the p110 alpha catalytic subunit with p85 alpha.
- PIK3CA down-regulates the activity of IRS1 (indirect).
  Evidence (PMID 11160134; Homo sapiens): Ly294002 or wortmannin were used to determine whether pi 3-kinasedependent pathways mediate ser307 phosphorylation during insulin/igf-1 or TNF-alpha Stimulation. As expected, the pi-3 kinase inhibitors ly294002 or wortmannin inhibited activation of pkb/akt in insulin or igf-1 stimulated 3t3-l1 preadipocytes, but were without effect on erk1/2. these results suggest that elements of the pi 3-kinase cascade mediate insulin/igf-1stimulated phosphorylation of ser307
- MEF2A (Myocyte-specific enhancer factor 2A) up-regulates the activity of MYOD1 by binding.
  Evidence (PMID 9418854; Homo sapiens, muscle, skeletal muscle): Myod-e protein heterodimers interact with mef2 proteins to synergistically activate myogenesis.
- MEF2A increases the expression of MYH1 by transcriptional regulation.
  Evidence (PMID 15728583; Mus musculus): Myocyte enhancer factor-2 and serum response factor binding elements regulate fast Myosin heavy chain transcription in vivo. We show that the upstream promoter region of the gene most abundantly expressed in mouse skeletal muscles, IIb MyHC, retains binding activity and transcriptional activation for three positive transcription factors, the serum response factor, Oct-1, and myocyte enhancer factor-2, whereas the other two genes (IIa and IId/x) have nucleotide substitutions in these sites that reduce binding and transcriptional activation
- MEF2A increases the expression of MYF6 by transcriptional regulation.
  Evidence (PMID 7739551; Mus musculus): Myogenin and MEF2 function synergistically to activate the MRF4 promoter during myogenesis.
- MEF2A increases the expression of MYH2 by transcriptional regulation.
  Evidence (PMID 15728583; Mus musculus, skeletal muscle): Myocyte enhancer factor-2 and serum response factor binding elements regulate fast Myosin heavy chain transcription in vivo. We show that the upstream promoter region of the gene most abundantly expressed in mouse skeletal muscles, IIb MyHC, retains binding activity and transcriptional activation for three positive transcription factors, the serum response factor, Oct-1, and myocyte enhancer factor-2, whereas the other two genes (IIa and IId/x) have nucleotide substitutions in these sites that reduce binding and transcriptional activation
- FBXO32 (F-box only protein 32) destabilizes MYOD1 by ubiquitination.
  Evidence (PMID 19319192; Homo sapiens, skeletal muscle): Here we present evidence that mafbx targets myod for degradation in several models of skeletal muscle atrophy.
- FBXO32 destabilizes MYOD1 by binding.
  Evidence (PMID 19319192; Mus musculus, C2C12 cell): We previously showed that the level of MAFbx protein increased in skeletal muscle during aging and/or food deprivation. Immunoprecipitation of the SCFMAFbx complexes from mouse atrophic muscles exhibited ubiquitination activity by using MyoD as substrate. Food deprivation and oxidative stress–induced atrophy increase polyubiquitination by the SCFMAFbx pathway and degradation of MyoD by the proteasome
- TRIM63 (E3 ubiquitin-protein ligase TRIM63) down-regulates the quantity of PPP3CA by ubiquitination.
  Evidence (PMID 24526353; Homo sapiens): First, downregulation of MuRF1 significantly attenuates degradation of CnA in cardiomyocytes in vitro, indicating that endogenous MuRF1 negatively regulates the stability of CnA in a cell-autonomous manner. Furthermore, MuRF1 directly ubiquitinated CnA in vitro. These results suggest that MuRF1 directly polyubiquitinates CnA.
- CyclinD/CDK4 (complex: CDK4, CCND1) down-regulates the activity of RB1 by phosphorylation at Ser780 (STRPPTLsPIPHIPR), Thr356 (DSFETQRtPRKSNLD), Ser788 (PIPHIPRsPYKFPSS), Thr826 (LPTPTKMtPRSRILV), Ser795 (SPYKFPSsPLRIPGG), Thr5 (tPRKTAAT).
  Evidence (PMID 23336272; Homo sapiens, breast cancer cell): Cyclin d1 is known to activate cdk4, which then phosphorylates the rb protein, leading to cell cycle progression.
  Evidence (PMID 9139732; in vitro): In summary, we have shown evidence that CDK4-cyclin D1 phosphorylates Thr5, Ser249, Thr252, Thr356, Thr373, Ser788, Ser795, Ser807, Ser811, and Thr826 of pRB.
  Evidence (PMID 9139732; Homo sapiens): We demonstrate that phosphorylation by either cdk2-cyclin a, which phosphorylates t821, or cdk4-cyclin d1, which phosphorylates threonine 826, can disable prb for subsequent binding of an lxcxe protein.
- CyclinD/CDK4 (complex) down-regulates MYOD1 by binding.
  Evidence (PMID 21902831; Homo sapiens): In contrast to cdk2, cyclin d/cdk4 blocks myod activity through an as yet unclear mechanism that may involve direct binding. Cyclin d/cdk4 can also block the activity of myogenin and all mef2 isoforms.
- CyclinD/CDK4 (complex) down-regulates MYOG by binding.
  Evidence (PMID 21902831; Homo sapiens): In contrast to cdk2, cyclin d/cdk4 blocks myod activity through an as yet unclear mechanism that may involve direct binding. Cyclin d/cdk4 can also block the activity of myogenin and all mef2 isoforms.
- CyclinD/CDK4 (complex) destabilizes MEF2D by phosphorylation at Ser98 (KGFNGCDsPEPDGED), Ser110 (GEDSLEQsPLLEDKY).
  Evidence (PMID 25733682; Mus musculus, NIH-3T3 cell): MEF2C and MEF2D interact with the E3 ligase F-box protein SKP2, which mediates their subsequent degradation through the ubiquitin-proteasome system. The cyclin-dependent kinase 4 (CDK4)/cyclin D1 complex phosphorylates MEF2D on serine residues 98 and 110, and phosphorylation of these residues is an important determinant for SKP2 binding.
- CyclinD/CDK4 (complex) down-regulates MEF2C by binding.
  Evidence (PMID 21902831; Homo sapiens): In contrast to cdk2, cyclin d/cdk4 blocks myod activity through an as yet unclear mechanism that may involve direct binding. Cyclin d/cdk4 can also block the activity of myogenin and all mef2 isoforms.
- CyclinD/CDK4 (complex) down-regulates MEF2D by binding.
  Evidence (PMID 21902831; Homo sapiens): In contrast to cdk2, cyclin d/cdk4 blocks myod activity through an as yet unclear mechanism that may involve direct binding. Cyclin d/cdk4 can also block the activity of myogenin and all mef2 isoforms.
- CyclinD/CDK4 (complex) down-regulates MEF2A by binding.
  Evidence (PMID 21902831; Homo sapiens): In contrast to cdk2, cyclin d/cdk4 blocks myod activity through an as yet unclear mechanism that may involve direct binding. Cyclin d/cdk4 can also block the activity of myogenin and all mef2 isoforms.

Genes: AKT1, CAMK4, CAMKK1, CCND1, CCNE2, CDK2, CDK4, EP300, FBXO32, FOXO1, FOXO3, GSK3B, HDAC4, HDAC5, IGF1, IGF1R, IRS1, MEF2A, MEF2C, MEF2D, MYF6, MYH1, MYH2, MYOD1, MYOG, NFATC2, P62158, PDPK1, PIK3CA, PIK3R1, PPP3CA, PPP3CB, PPP3CC, RB1, TRIM63